# Lactic acid, L-citric acid and potassium bitartrate
KEGG drug D12498
Also called: Phexxi (TN)

[Properties]
* Component: Lactic acid, Citric acid, anhydrous, Potassium bitartrate

[Efficacy]
* Contraceptive

[Classification]
* USP drug classification > Contraceptives > Contraceptives, Other > Citric Acid/ Lactic Acid/ Potassium Bitartrate

[Comment]
* Product: D12498<US>

[Cross-references]
* PubChem: 497620911
